Melphalan Predicted Metabolism Pathway (SMP0174543, PW176218)

Organism: Homo sapiens
Category: Metabolic

Description:
Metabolites of Melphalan are predicted with biotransformer.

Proteins:
Cytochrome P450 3A4 (CYP3A4, P08684)

Compounds and other labels in the diagram:
Liver; Melphalan

References:
PMID 35536252, PMID 11181494, PMID 3460094, PMID 3267210